MNXR106207: Resistance-Nodulation-Cell Division (RND)

Reaction: hydrogencarbonate (MNXM1094693) [side 1] + serotonin (MNXM357) [side 2] + glutathione (MNXM490899) [side 1] = hydrogencarbonate (MNXM1094693) [side 2] + serotonin (MNXM357) [side 1] + glutathione (MNXM490899) [side 2]
Mass and charge balanced. Transport between compartments.
EC numbers: 2.A.60.1.14

The same reaction in each source database:
- BiGG r2310 (Resistance-Nodulation-Cell Division (RND)): Reduced glutathione [extracellular] + Bicarbonate [extracellular] + Serotonin [cytosol] = Reduced glutathione [cytosol] + Bicarbonate [cytosol] + Serotonin [extracellular]
- VMH r2310: Bicarbonate [cytosol] + Reduced glutathione [cytosol] + Serotonin [extracellular] => Bicarbonate [extracellular] + Serotonin [cytosol] + Reduced glutathione [extracellular]
